Caption: Biosynthetic pathway for the production of pyocyanin by P. aeruginosa
Paper: A biomedical perspective of pyocyanin from Pseudomonas aeruginosa: its applications and challenges. Samriti Balaji Mudaliar, et al. World J Microbiol Biotechnol. 2024 Feb 10;40(3). PMC10858844, F4
Pathway figure: Biosynthetic pathway for the production of pyocyanin by P
